# SHH, sonic hedgehog (Macaca mulatta)

Lipid-related gene in the LIPID MAPS Proteome Database (LMP014826). Gene ID 716553. UniProt F7E9N5.

Map Location: chromosome:3
Function: Intercellular signal essential for a variety of patterning events during development.
Similarity: Belongs to the hedgehog family.
KEGG pathways: Basal cell carcinoma; Hedgehog signaling pathway; Pathways in cancer
GO function: calcium ion binding (IEA); glycosaminoglycan binding (IEA); peptidase activity (IEA); zinc ion binding (IEA)
GO process: androgen metabolic process (IEA); apoptotic signaling pathway (IEA); artery development (IEA); axon guidance (IEA); Bergmann glial cell differentiation (IEA); blood coagulation (IEA); branching involved in salivary gland morphogenesis (IEA); branching involved in ureteric bud morphogenesis (IEA); bud outgrowth involved in lung branching (IEA); camera-type eye development (IEA); canonical Wnt signaling pathway (IEA); CD4-positive or CD8-positive, alpha-beta T cell lineage commitment (IEA); cell fate specification (IEA); cellular response to lithium ion (IEA); cerebellar granule cell precursor proliferation (IEA); determination of left/right asymmetry in lateral mesoderm (IEA); dorsal/ventral neural tube patterning (IEA); ectoderm development (IEA); embryonic digestive tract morphogenesis (IEA); embryonic digit morphogenesis (IEA); embryonic foregut morphogenesis (IEA); embryonic forelimb morphogenesis (IEA); embryonic hindlimb morphogenesis (IEA); embryonic skeletal system development (IEA); endocytosis (IEA); epithelial cell proliferation involved in salivary gland morphogenesis (IEA); establishment of cell polarity (IEA); formation of anatomical boundary (IEA); hair follicle morphogenesis (IEA); heart looping (IEA); hindgut morphogenesis (IEA); inner ear development (IEA); intein-mediated protein splicing (IEA); intermediate filament organization (IEA); left lung development (IEA); limb bud formation (IEA); lung-associated mesenchyme development (IEA); lung epithelium development (IEA); lung lobe morphogenesis (IEA); lymphoid progenitor cell differentiation (IEA); male genitalia development (IEA); mesenchymal cell proliferation involved in lung development (IEA); mesenchymal smoothened signaling pathway involved in prostate gland development (IEA); metanephric mesenchymal cell proliferation involved in metanephros development (IEA); midbrain development (IEA); multicellular structure septum development (IEA); myoblast differentiation (IEA); myotube differentiation (IEA); negative regulation of alpha-beta T cell differentiation (IEA); negative regulation of canonical Wnt signaling pathway (IEA); negative regulation of cell migration (IEA); negative regulation of cholesterol efflux (IEA); negative regulation of kidney smooth muscle cell differentiation (IEA); negative regulation of mesenchymal cell apoptotic process (IEA); negative regulation of proteasomal ubiquitin-dependent protein catabolic process (IEA); negative regulation of T cell proliferation (IEA); negative regulation of transcription elongation from RNA polymerase II promoter (IEA); negative regulation of transcription from RNA polymerase II promoter (IEA); negative regulation of ureter smooth muscle cell differentiation (IEA); negative thymic T cell selection (IEA); neural crest cell migration (IEA); neuroblast proliferation (IEA); neuron fate commitment (IEA); odontogenesis of dentin-containing tooth (IEA); oligodendrocyte development (IEA); organ formation (IEA); osteoblast development (IEA); palate development (IEA); pancreas development (IEA); patterning of blood vessels (IEA); polarity specification of anterior/posterior axis (IEA); positive regulation of alpha-beta T cell differentiation (IEA); positive regulation of cell division (IEA); positive regulation of epithelial cell proliferation involved in prostate gland development (IEA); positive regulation of hh target transcription factor activity (IEA); positive regulation of immature T cell proliferation in thymus (IEA); positive regulation of kidney smooth muscle cell differentiation (IEA); positive regulation of mesenchymal cell proliferation involved in ureter development (IEA); positive regulation of neuroblast proliferation (IEA); positive regulation of oligodendrocyte differentiation (IEA); positive regulation of protein import into nucleus (IEA); positive regulation of sclerotome development (IEA); positive regulation of skeletal muscle cell proliferation (IEA); positive regulation of skeletal muscle tissue development (IEA); positive regulation of striated muscle cell differentiation (IEA); positive regulation of T cell differentiation in thymus (IEA); positive regulation of transcription from RNA polymerase II promoter (IEA); positive regulation of ureter smooth muscle cell differentiation (IEA); positive regulation of Wnt signaling pathway (IEA); positive thymic T cell selection (IEA); primary prostatic bud elongation (IEA); prostate epithelial cord elongation (IEA); protein localization to nucleus (IEA); regulation of mesenchymal cell proliferation involved in prostate gland development (IEA); regulation of odontogenesis (IEA); regulation of prostatic bud formation (IEA); right lung development (IEA); salivary gland cavitation (IEA); smoothened signaling pathway involved in regulation of cerebellar granule cell precursor cell proliferation (IEA); somite development (IEA); spinal cord dorsal/ventral patterning (IEA); spinal cord motor neuron differentiation (IEA); striated muscle tissue development (IEA); telencephalon regionalization (IEA); thalamus development (IEA); thymus development (IEA); thyroid gland development (IEA); trachea morphogenesis (IEA); vasculogenesis (IEA)
GO component: cell surface (IEA); extracellular matrix (IEA); extracellular space (IEA); membrane raft (IEA); nucleus (IEA); plasma membrane (IEA)
Domains: Hedgehog protein; Hedgehog protein, Hint domain; Hedgehog signalling/DD-peptidase zinc-binding domain; Hedgehog, N-terminal signalling domain; Hedgehog/Intein (Hint) domain; Hint domain C-terminal; Hint domain N-terminal; Intein splice site